ModelSEED model template for mycobacteria. Each reaction is followed by the functional roles that bring it into a model.

H2O + 2 NAD + UDP-glucose <=> 2 NADH + 3 H+ + UDPglucuronate (rxn00211; conditional)
  requires: UDP-glucose dehydrogenase (EC 1.1.1.22) OR UDP-glucose 6-dehydrogenase (EC 1.1.1.22)
UDPglucuronate + ROH <=> UDP + H+ + Glucuronide (rxn14014; conditional)
H2O + Glucuronide <=> Alcohol + Glucuronate (rxn06005; conditional)
ATP + Glucuronate <=> ADP + H+ + 1-Phospho-alpha-D-glucuronate (rxn01076; conditional)
UTP + H+ + 1-Phospho-alpha-D-glucuronate <=> PPi + UDPglucuronate (rxn01005; conditional)
UTP + H+ + Glucose-1-phosphate <=> PPi + UDP-glucose (rxn00213; conditional)
  requires: UTP--glucose-1-phosphate uridylyltransferase (EC 2.7.7.9)
NADP + Xylitol <=> NADPH + H+ + Xylose (rxn01043; conditional)
  requires: aldehyde reductase (EC 1.1.1.21)
NAD + Xylose <=> NADH + H+ + D-Xylonolactone (rxn01041; conditional)
  requires: D-xylose 1-dehydrogenase (EC 1.1.1.175) OR aldose 1-dehydrogenase (EC 1.1.1.121)
H2O + D-Xylonolactone => H+ + D-Xylonate (rxn01751; conditional)
  requires: Xylonolactonase (EC 3.1.1.68)
D-Xylonate => H2O + 2-Dehydro-3-deoxy-D-pentonate (rxn01753; conditional)
  requires: Xylonate dehydratase (EC 4.2.1.82) OR xylonate dehydratase (EC 4.2.1.82)
2-Dehydro-3-deoxy-D-pentonate <=> Pyruvate + Glycolaldehyde (rxn01306; conditional)
  requires: 2-dehydro-3-deoxy-D-pentonate aldolase (EC 4.1.2.28)
L-Xylulose 1-phosphate <=> Glycerone-phosphate + Glycolaldehyde (rxn01308; conditional)
NADP + Gulonate <=> NADPH + H+ + Glucuronate (rxn01079; conditional)
  requires: glucuronate reductase (EC 1.1.1.19)
Glucuronate <=> D-Fructuronate (rxn01080; conditional)
  requires: Uronate isomerase (EC 5.3.1.12)
NAD + D-Mannonate <=> NADH + H+ + D-Fructuronate (rxn01775; conditional)
  requires: D-mannonate oxidoreductase (EC 1.1.1.57) OR fructuronate reductase (EC 1.1.1.57)
beta-D-Glucuronic acid <=> D-Fructuronate (rxn15213; gapfilling)
NAD + Ribitol 5-phosphate <=> NADH + H+ + D-Ribulose5-phosphate (rxn01112; conditional)
  requires: ribitol-5-phosphate 2-dehydrogenase (EC 1.1.1.137)
D-Ribulose5-phosphate <=> D-Xylulose5-phosphate (rxn01116; conditional)
  requires: Ribulose-phosphate 3-epimerase (EC 5.1.3.1)
ATP + D-Lyxulose <=> ADP + H+ + D-Xylulose5-phosphate (rxn01199; conditional)
  requires: Xylulose kinase (EC 2.7.1.17)
L-ribulose-5-phosphate <=> D-Xylulose5-phosphate (rxn04082; conditional)
  requires: L-ribulose-5-phosphate 4-epimerase (EC 5.1.3.4)
NADP + Ribitol 5-phosphate <=> NADPH + H+ + D-Ribulose5-phosphate (rxn01113; conditional)
  requires: ribitol-5-phosphate 2-dehydrogenase (EC 1.1.1.137)
ATP + D-Ribulose <=> ADP + H+ + D-Ribulose5-phosphate (rxn01114; conditional)
  requires: Ribulokinase (EC 2.7.1.16) OR D-ribulokinase (EC 2.7.1.47)
ATP + alpha-D-Ribulose => ADP + H+ + D-Ribulose5-phosphate (rxn15219; gapfilling)
D-Altronate => H2O + 2-keto-3-deoxygluconate (rxn01122; conditional)
  requires: Altronate hydrolase (EC 4.2.1.7)
NAD + 2-keto-3-deoxygluconate <=> NADH + H+ + 2,5-Diketo-3-deoxy-D-gluconate (rxn01124; conditional)
  requires: 2-deoxy-D-gluconate 3-dehydrogenase (EC 1.1.1.125) OR 2-dehydro-3-deoxy-D-gluconate 5-dehydrogenase (EC 1.1.1.127)
5-Dehydro-4-deoxy-D-glucuronate <=> 2,5-Diketo-3-deoxy-D-gluconate (rxn03043; conditional)
NAD + L-Lyxitol <=> NADH + H+ + L-Arabinose (rxn01290; conditional)
  requires: aldehyde reductase (EC 1.1.1.21)
L-Arabinose <=> L-Ribulose (rxn01292; conditional)
  requires: L-arabinose isomerase (EC 5.3.1.4)
ATP + L-Ribulose <=> ADP + H+ + L-ribulose-5-phosphate (rxn01763; conditional)
  requires: Ribulokinase (EC 2.7.1.16)
L-ribulose-5-phosphate <=> L-Xylulose 5-phosphate (rxn02321; conditional)
  requires: L-ribulose-5-phosphate 3-epimerase UlaE (EC 5.1.3.22) (L-ascorbate utilization protein E)
ATP + L-Lyxulose <=> ADP + H+ + L-Xylulose 5-phosphate (rxn01389; conditional)
  requires: L-xylulokinase (EC 2.7.1.53)
NADP + L-Lyxitol <=> NADPH + H+ + L-Arabinose (rxn01291; conditional)
  requires: oxidoreductase of aldo/keto reductase family, subgroup 1 OR aldehyde reductase (EC 1.1.1.21)
2 Cytochrome c3+ + Ribitol <=> 2 Cytochrome c2+ + D-Ribulose (rxn01382; conditional)
  requires: mannitol dehydrogenase (cytochrome) (EC 1.1.2.2)
NAD + Ribitol <=> NADH + H+ + D-Ribulose (rxn01383; conditional)
  requires: Ribitol 2-dehydrogenase (EC 1.1.1.56) OR ribitol 2-dehydrogenase (EC 1.1.1.56)
NAD + D-Lyxitol <=> NADH + H+ + D-Ribulose (rxn04932; conditional)
  requires: D-arabinitol 2-dehydrogenase (EC 1.1.1.250)
NADP + D-Lyxitol <=> NADPH + H+ + D-Ribulose (rxn04942; conditional)
  requires: D-arabinitol dehydrogenase (NADP+) (EC 1.1.1.287)
NAD + Xylitol <=> NADH + H+ + D-Lyxulose (rxn01385; conditional)
  requires: Xylitol dehydrogenase (EC 1.1.1.9) OR D-xylulose reductase (EC 1.1.1.9)
D-Lyxulose <=> D-Lyxose (rxn01386; conditional)
  requires: D-lyxose ketol-isomerase (EC 5.3.1.15)
NAD + L-Lyxitol <=> NADH + H+ + L-Lyxulose (rxn01391; conditional)
  requires: L-arabinitol 4-dehydrogenase (EC 1.1.1.12)
ATP + L-Lyxulose <=> ADP + H+ + L-Xylulose 1-phosphate (rxn01390; conditional)
  requires: Rhamnulokinase (EC 2.7.1.5)
NADP + Xylitol <=> NADPH + H+ + L-Lyxulose (rxn01392; conditional)
  requires: L-xylulose reductase (EC 1.1.1.10)
L-Lyxulose <=> L-Lyxose (rxn01394; conditional)
NAD + L-Lyxitol <=> NADH + H+ + L-Ribulose (rxn01764; conditional)
  requires: L-arabinitol 2-dehydrogenase (EC 1.1.1.13)
beta-L-Arabinose <=> L-Ribulose (rxn15244; gapfilling)
alpha-L-Arabinose <=> L-Ribulose (rxn15245; gapfilling)
NAD + D-Altronate <=> NADH + H+ + D-Tagaturonate (rxn01857; conditional)
  requires: Altronate oxidoreductase (EC 1.1.1.58) OR tagaturonate reductase (EC 1.1.1.58)
D-Galacturonate <=> D-Tagaturonate (rxn01457; conditional)
  requires: Uronate isomerase (EC 5.3.1.12)
galacturonate <=> D-Tagaturonate (rxn15293; gapfilling)
NAD + Gulonate <=> NADH + H+ + 3-Dehydro-L-gulonate (rxn01913; conditional)
  requires: L-gulonate 3-dehydrogenase (EC 1.1.1.45)
H+ + 3-Dehydro-L-gulonate <=> CO2 + L-Lyxulose (rxn01393; conditional)
NAD + Xylitol <=> NADH + H+ + L-Lyxulose (rxn04064; conditional)
  requires: D-iditol 2-dehydrogenase (EC 1.1.1.15)
CTP + H+ + Ribitol 5-phosphate <=> PPi + CDP-ribitol (rxn02089; conditional)
4-(4-Deoxy-alpha-D-gluc-4-enuronosyl)-D-galacturonate <=> 2 5-Dehydro-4-deoxy-D-glucuronate (rxn03042; conditional)
  requires: oligogalacturonide lyase (EC 4.2.2.6)
NAD + D-Lyxitol <=> NADH + H+ + D-Lyxulose (rxn03883; conditional)
  requires: D-arabinitol 4-dehydrogenase (EC 1.1.1.11)
D-Lyxulose <=> alpha-D-Lyxose (rxn15277; gapfilling)
D-Mannonate => H2O + 2-keto-3-deoxygluconate (rxn03885; conditional)
  requires: Mannonate dehydratase (EC 4.2.1.8)
NADP + D-Lyxitol <=> NADPH + H+ + D-Lyxulose (rxn04941; conditional)
  requires: D-arabinitol dehydrogenase (NADP+) (EC 1.1.1.287)
Xylose <=> D-Lyxulose (rxn01044; conditional)
  requires: Xylose isomerase (EC 5.3.1.5)
alpha-D-Xylose <=> D-Lyxulose (rxn15191; gapfilling)
beta-D-Xylose <=> D-Lyxulose (rxn15192; gapfilling)
H2O + Digalacturonate <=> 2 D-Galacturonate (rxn05122; conditional)
NADH + H+ + D-Galacturonate <=> NAD + L-Galactonate (rxn21751; gapfilling)
NADP + L-Galactonate <=> NADPH + H+ + D-Galacturonate (rxn07491; gapfilling)
NADP + Xylitol <=> NADPH + H+ + alpha-D-Xylose (rxn15189; gapfilling)
NAD + alpha-D-Xylose <=> NADH + H+ + D-Xylonolactone (rxn15185; gapfilling)
NADP + Xylose <=> NADPH + H+ + D-Xylonolactone (rxn01042; conditional)
  requires: D-xylose 1-dehydrogenase (NADP+) (EC 1.1.1.179)
NAD + beta-D-Xylose <=> NADH + H+ + D-Xylonolactone (rxn15186; gapfilling)
NADP + alpha-D-Xylose <=> NADPH + H+ + D-Xylonolactone (rxn15187; gapfilling)
NADP + beta-D-Xylose <=> NADPH + H+ + D-Xylonolactone (rxn15188; gapfilling)
NADP + Xylitol <=> NADPH + H+ + beta-D-Xylose (rxn15190; gapfilling)
NAD + Xylitol <=> NADH + H+ + beta-D-Xylose (rxn16321; gapfilling)
NADP + Gulonate <=> NADPH + H+ + beta-D-Glucuronic acid (rxn15212; gapfilling)
ATP + beta-D-Glucuronic acid => ADP + H+ + 1-Phospho-alpha-D-glucuronate (rxn15209; gapfilling)
NAD + L-Lyxitol <=> NADH + H+ + beta-L-Arabinose (rxn15238; gapfilling)
NADP + L-Lyxitol <=> NADPH + H+ + beta-L-Arabinose (rxn15240; gapfilling)
NAD + L-Lyxitol <=> NADH + H+ + alpha-L-Arabinose (rxn15239; gapfilling)
NADP + L-Lyxitol <=> NADPH + H+ + alpha-L-Arabinose (rxn15241; gapfilling)
2 Cytochrome c3+ + Ribitol <=> 2 Cytochrome c2+ + alpha-D-Ribulose (rxn15275; gapfilling)
NAD + Ribitol <=> NADH + H+ + alpha-D-Ribulose (rxn15276; gapfilling)
NAD + D-Lyxitol <=> NADH + H+ + alpha-D-Ribulose (rxn15657; gapfilling)
NADP + D-Lyxitol <=> NADPH + H+ + alpha-D-Ribulose (rxn15661; gapfilling)
H2O => galacturonate (rxn15292; gapfilling)
H2O + Digalacturonate => 2 galacturonate (rxn15677; gapfilling)
NADP + L-Galactonate <=> NADPH + H+ + galacturonate (rxn15697; gapfilling)
NAD + Xylitol <=> NADH + H+ + Xylose (rxn16319; gapfilling)
NAD + Xylitol <=> NADH + H+ + alpha-D-Xylose (rxn16320; gapfilling)
H2O + NADP + 2,5-Dioxopentanoate => NADPH + 2-Oxoglutarate + 2 H+ (rxn00196; conditional)
  requires: 2-ketoglutaric semialdehyde dehydrogenase (EC 1.2.1.26) OR Ketoglutarate semialdehyde dehydrogenase (EC 1.2.1.26)
NAD + 3-Dehydro-L-gulonate <=> NADH + H+ + 2,3-Dioxo-L-gulonate (rxn01911; conditional)
  requires: 3-dehydro-L-gulonate 2-dehydrogenase (EC 1.1.1.130)
H2O + 2,3-Dioxo-L-gulonate <=> CO2 + L-Xylonate (rxn03111; conditional)
NADP + 3-Dehydro-L-gulonate <=> NADPH + H+ + 2,3-Dioxo-L-gulonate (rxn01912; conditional)
  requires: 3-dehydro-L-gulonate 2-dehydrogenase (EC 1.1.1.130)
H2O + 2,3-Dioxo-L-gulonate <=> CO2 + L-Lyxonate (rxn03274; conditional)
H+ + 3-keto-L-gulonate-6-phosphate => CO2 + L-Xylulose 5-phosphate (rxn04928; conditional)
  requires: 3-keto-L-gulonate-6-phosphate decarboxylase UlaD (EC 4.1.1.85) (L-ascorbate utilization protein D)
ATP + 3-Dehydro-L-gulonate <=> ADP + H+ + 3-keto-L-gulonate-6-phosphate (rxn04930; conditional)
  requires: L-xylulokinase (EC 2.7.1.53)
NADPH + H+ + L-Glycerose <=> NADP + Glycerol (rxn09954; gapfilling)
H2O + Glucuronide => Alcohol + beta-D-Glucuronic acid (rxn15210; gapfilling)
2-Dehydro-3-deoxy-D-pentonate => H2O + 2,5-Dioxopentanoate (rxn16048; gapfilling)
L-Galactonate => H2O + 2-keto-3-deoxy-L-galactonate (rxn21749; gapfilling)
2-keto-3-deoxy-L-galactonate <=> Pyruvate + L-Glycerose (rxn21750; gapfilling)

Name of this pathway: Pentose and glucuronate interconversions